MNXR137723: S-2-hydroxymyristoyl-ACP synthase

Reaction: 2 S-2-hydroxymyristoyl-[acyl-carrier protein] = 2 myristoyl-[acyl-carrier protein] + O2
Not balanced or not checked.
Compounds:
- S-2-hydroxymyristoyl-[acyl-carrier protein] (MNXM21648; seedM:cpd17047)
- myristoyl-[acyl-carrier protein] (MNXM728548; chebi:50651), C14H27OS*, charge 0, SMILES [*]SC(=O)CCCCCCCCCCCCC
- O2 (MNXM735438; chebi:15379), O2, charge 0, SMILES O=O

The same reaction in each source database:
- ModelSEED rxn13793 (S-2-hydroxymyristoyl-ACP synthase; 2HMYRSACPs): 0.5 O2 + Myristoyl-ACP = S-2-hydroxymyristoyl-[acyl-carrier protein]
